ALPK1 (Homo sapiens): relations recorded in Comparative Toxicogenomics Database
This database curates links between chemicals and genes. Its gene-to-gene pairs are inferred by rule, often only because both genes are linked to the same chemical, so the cited papers may not show a direct effect.

ALPK1 changes the state of CASP3 [PMID 27542954]; CASP8 [PMID 27542954]; INS [PMID 15756539, 27542954]; TGFB1 [PMID 27542954].
ALPK1 controls expression of PRKG2 [PMID 27542954]; TGFB1 [PMID 27542954].
ALPK1 has its expression controlled by INS [PMID 28628672].
ALPK1 has its state changed by AQP7 [PMID 11972053, 32406909]; AQP9 [PMID 11972053, 19341753, 32406909]; AS3MT [PMID 28537708, 32406909]; CTSL [PMID 23968587, 32406909]; CXCL8 [PMID 25435355, 28238931]; GSTO1 [PMID 16930657, 32406909]; HSPA1A [PMID 25435355, 31730894]; PNP [PMID 12928150, 19248796, 32406909]; SLCO1B1 [PMID 16479312, 32406909].
ALPK1 is affected by 17beta-estradiol [PMID 22217510]; 3-isobutyl-1-methyl-7H-xanthine [PMID 28628672]; 4,4'-sulfonyldiphenol [PMID 28628672]; 7,9-dihydro-1H-purine-2,6,8(3H)-trione [PMID 27542954]; CGP 52608 [PMID 28238834]; Copper [PMID 20971185]; Lactic Acid [PMID 30851411]; N(alpha)-methyl-L-tryptophan [PMID 31054353]; Resveratrol [PMID 23557933]; acrolein [PMID 32699268]; aflatoxin B1 [PMID 21641981, 22100608, 27153756]; all-trans-retinoic acid [PMID 33167477]; alpha-pinene [PMID 32699268]; aristolochic acid A [PMID 33212167]; arsenite(3-) [PMID 32406909]; benzo[a]pyrene [PMID 20064835, 25435355, 27901495]; bisphenol A [PMID 28628672, 29275510, 30951980, 31601247]; bisphenol F [PMID 28628672]; butanal [PMID 26079696]; cyclosporin A [PMID 27989131]; dexamethasone [PMID 28628672]; doxorubicin [PMID 29803840]; entinostat [PMID 26272509]; formaldehyde [PMID 27664576]; fulvestrant [PMID 31601247].
ALPK1 is affected by hydroquinone [PMID 31256213]; indometacin [PMID 28628672]; methylparaben [PMID 31745603]; norethisterone acetate [PMID 22217510]; ozone [PMID 32699268, 35430440]; paracetamol [PMID 26690555]; silicon dioxide [PMID 23806026, 25895662]; sodium arsenite [PMID 34032870]; triclosan [PMID 30510588]; valproic acid [PMID 28001369, 29154799]; volatile organic compound [PMID 32699268].
ALPK1 is in a complex with G3BP1; RORA.